One subsystem of iECSP_1301, a genome-scale metabolic model of Escherichia coli O157:H7 str. TW14359: 19 reactions and 19 genes.

- L-Allo-threonine + Nicotinamide adenine dinucleotide phosphate <=> L-2-Amino-3-oxobutanoate + H+ + Nicotinamide adenine dinucleotide phosphate - reduced in the cytosol. L-allo-threonine dehydrogenase (EC 1.1.1.381), encoded by ydfG [ECSP_2026]. Rhea 30057, 30058; KEGG R10851; MetaNetX MNXR96121.
- L-2-Amino-3-oxobutanoate + H+ => Aminoacetone + CO2 in the cytosol. L-2-amino-3-oxobutanoate decarboxylation (spontaneous) (EC 1.1.1.381), spontaneous (no gene). Rhea 25654, 25655; KEGG R03758; MetaNetX MNXR95851.
- Aminoacetone + H+ + Nicotinamide adenine dinucleotide - reduced <=> 1-Aminopropan-2-ol + Nicotinamide adenine dinucleotide in the cytosol. Aminopropanol dehydrogenase reversible (EC 2.3.1.37, 1.1.1.75), encoded by gldA [ECSP_5015]. Rhea 16520, 16519; KEGG R03759; MetaNetX MNXR95894.
- L-Aspartate + ATP <=> 4-Phospho-L-aspartate + ADP in the cytosol. Aspartate kinase (EC 2.7.2.4), encoded by ECSP_0002 or metL [ECSP_5010] or lysC [ECSP_5100]. Rhea 23779, 23777; KEGG R00480; MetaNetX MNXR96085.
- L-Aspartate 4-semialdehyde + Nicotinamide adenine dinucleotide phosphate + Phosphate <=> 4-Phospho-L-aspartate + H+ + Nicotinamide adenine dinucleotide phosphate - reduced in the cytosol. Aspartate-semialdehyde dehydrogenase (EC 1.2.1.11), encoded by asd [ECSP_4387]. Rhea 24285, 24284; KEGG R02291; MetaNetX MNXR96039.
- L-Homoserine + Nicotinamide adenine dinucleotide phosphate <=> L-Aspartate 4-semialdehyde + H+ + Nicotinamide adenine dinucleotide phosphate - reduced in the cytosol. Homoserine dehydrogenase (NADPH) (EC 1.1.1.3), encoded by metL [ECSP_5010] or ECSP_0002. Rhea 15761, 15764; KEGG R01775; MetaNetX MNXR100734.
- L-Aspartate 4-semialdehyde + Pyruvate => 2,3-Dihydrodipicolinate + 2 H2O + H+ in the cytosol. Dihydrodipicolinate synthase, encoded by dapA [ECSP_3417]. Rhea 14846, 14848; MetaNetX MNXR125801.
- 2,3-Dihydrodipicolinate + H+ + Nicotinamide adenine dinucleotide phosphate - reduced => Nicotinamide adenine dinucleotide phosphate + 2,3,4,5-Tetrahydrodipicolinate in the cytosol. Dihydrodipicolinate reductase (NADPH) (EC 1.3.1.26), encoded by dapB [ECSP_0032]. MetaNetX MNXR134418.
- H2O + Succinyl-CoA + 2,3,4,5-Tetrahydrodipicolinate => Coenzyme A + N-Succinyl-2-L-amino-6-oxoheptanedioate in the cytosol. Tetrahydrodipicolinate succinylase (EC 2.3.1.117), encoded by dapD [ECSP_0165]. Rhea 17325, 17327; KEGG R04365; MetaNetX MNXR104806.
- 2-Oxoglutarate + N-Succinyl-LL-2,6-diaminoheptanedioate <=> L-Glutamate + N-Succinyl-2-L-amino-6-oxoheptanedioate in the cytosol. Succinyldiaminopimelate transaminase (EC 2.6.1.17), encoded by argD [ECSP_4317]. Rhea 11960, 11961; KEGG R04475; MetaNetX MNXR104301.
- ATP + L-Homoserine => ADP + H+ + O-Phospho-L-homoserine in the cytosol. Homoserine kinase (EC 2.7.1.39), encoded by ECSP_0003. Rhea 13985, 13987; KEGG R01771; MetaNetX MNXR100737.
- H2O + O-Phospho-L-homoserine => Phosphate + L-Threonine in the cytosol. Threonine synthase (EC 4.2.3.1), encoded by thrC [ECSP_0004]. Rhea 10842, 10841; KEGG R01466; MetaNetX MNXR104846.
- L-Threonine => Acetaldehyde + Glycine in the cytosol. Threonine aldolase (EC 4.1.2.5, 4.1.2.48), encoded by glyA [ECSP_3495] or ltaE [ECSP_0975]. Rhea 19625, 19626; KEGG R00751; MetaNetX MNXR104833.
- H2O + L-Threonine O-3-phosphate => Phosphate + L-Threonine in the periplasm. Phospho-L-threonine phosphatase (periplasmic) (EC 3.1.3), encoded by aphA [ECSP_5152]. Rhea 30582, 30580; MetaNetX MNXR103332.
- H2O + N-Succinyl-LL-2,6-diaminoheptanedioate => LL-2,6-Diaminoheptanedioate + Succinate in the cytosol. Succinyl-diaminopimelate desuccinylase (EC 3.5.1.18), encoded by dapE [ECSP_3410]. Rhea 22611, 22608; KEGG R02734; MetaNetX MNXR104300.
- LL-2,6-Diaminoheptanedioate <=> Meso-2,6-Diaminoheptanedioate in the cytosol. Diaminopimelate epimerase (EC 5.1.1.7), encoded by dapF [ECSP_4861]. Rhea 15396, 15395; KEGG R02735; MetaNetX MNXR97143.
- Meso-2,6-Diaminoheptanedioate + H+ => CO2 + L-Lysine in the cytosol. Diaminopimelate decarboxylase (EC 4.1.1.20), encoded by lysA [ECSP_3791]. Rhea 15101, 15104; KEGG R00451; MetaNetX MNXR97141.
- H+ + L-Lysine => 1,5-Diaminopentane + CO2 in the cytosol. Lysine decarboxylase (EC 4.1.1.18), encoded by ldcC [ECSP_0185]. Rhea 22353, 22354; KEGG R00462; MetaNetX MNXR101256.
- L-Allo-threonine => Acetaldehyde + Glycine in the cytosol. L-allo-Threonine Aldolase, encoded by glyA [ECSP_3495] or ltaE [ECSP_0975].

Genes: gldA, asd, ydfG, ECSP_0002, metL, lysC, dapB, dapA, lysA, dapF, ECSP_0003, ldcC, aphA, dapE, argD, dapD, glyA, ltaE, thrC

Subsystem: Threonine and Lysine Metabolism